Organism: Pseudomonas aeruginosa PAO1
Location: Cytoplasmic
Specific function: DNA binding

Gene Ontology:
Function: DNA binding

Protein: probable transcriptional regulator (PA0243)